Organism: Neospora caninum Liverpool
Source: Library of Apicomplexan Metabolic Pathways (LAMP)

Enzymes:
- Methyltransferase, MiaB; EC Number: 2.1.1.-; Gene id: NCLIV_034370
- Protein-S-isoprenylcysteine O-methyltransferase; EC Number: 2.1.1.100
- (Incorrect gene model - It is fused to the upstream bromodomain containing protein)
- Farnesylpyrophosphate synthase (Dimethylallyl-PP transferase/Geranyl transferase); EC Number: 2.5.1.1; 2.5.1.10; Gene id: NCLIV_048200
- Protein farnesyltransferase; EC Number: 2.5.1.29; 2.5.1.58; Gene id: NCLIV_038220
- trans-pentaprenyltranstransferase/trans-hexaprenyltranstransferase/trans-octaprenyltranstransferase; EC Number: 2.5.1.30; 2.5.1.82; 2.5.1.84; Gene id: NCLIV_036980
- di-trans,poly-cis-decaprenylcistransferase; EC Number: 2.5.1.31; Gene id: NCLIV_059180
- Protein geranylgeranyltransferase type I; EC Number: 2.5.1.59; Gene id: NCLIV_058780
- Protein geranylgeranyltransferase type II; EC Number: 2.5.1.60; Gene id: NCLIV_051410
- Protein geranylgeranyltransferase type II; EC Number: 2.5.1.60; Gene id: NCLIV_067780
- tRNA isopentenyltransferase; EC Number: 2.5.1.75; Gene id: NCLIV_056050
- Inorganic diphosphatase; EC Number: 3.6.1.1; Gene id: NCLIV_028850

The pathway described above is: Terpenoid metabolism

Terpenoids are produced from the 5-carbon isoprene units, isopentenyl diphosphate and dimethylallyl diphosphate (isoprenoids metabolism). Terpenoids are used as precursors for production of sterols and steroids in animals. Some proteins have terpenoid moieties attached to them in order to enhance their attachment to membranes. This pathway produces polyprenyl pyrophosphate, undecaprenyl pyrophosphate and prenylated proteins such as S-geranylgeranyl protein as the end products of the pathway. This pathway is identical in Plasmodium falciparum, Toxoplasma gondii and Neospora caninum.

Sources and fates of metabolites:
- substrate S-adenosylmethionine, from Methionine metabolism
- product S-adenosylhomocysteine, used in Methionine metabolism
- substrate Dimethylallyl-PP, from Isoprenoids metabolism
- product Farnesyl-PP, used in N-glycan biosynthesis
- substrate Isopentenyl-PP, from Isoprenoids metabolism
